Biotin biosynthesis in Campylobacter jejuni subsp. jejuni serotype O:6 (strain 81116 / NCTC 11828)

Class: Cofactor biosynthesis

Sub-pathway: biotin from 7,8-diaminononanoate
Step 1 of 2: ATP-dependent dethiobiotin synthetase BioD, gene bioD (C8J_0285), UniProt A8FK97, EC 6.3.3.3
  (7R,8S)-7,8-diammoniononanoate + CO2 + ATP = (4R,5S)-dethiobiotin + ADP + phosphate + 3 H(+) [RHEA:15805]
  Cofactors: Mg(2+)
  Location: Cytoplasm
  Function: Catalyzes a mechanistically unusual reaction, the ATP-dependent insertion of CO2 between the N7 and N8 nitrogen atoms of 7,8-diaminopelargonic acid (DAPA, also called 7,8-diammoniononanoate) to form a ureido ring.
  Evidence for the pathway: by sequence model
Step 2 of 2: Biotin synthase, gene bioB (C8J_1582), UniProt A8FNZ2, EC 2.8.1.6
  (4R,5S)-dethiobiotin + (sulfur carrier)-SH + 2 reduced [2Fe-2S]-[ferredoxin] + 2 S-adenosyl-L-methionine = (sulfur carrier)-H + biotin + 2 5'-deoxyadenosine + 2 L-methionine + 2 oxidized [2Fe-2S]-[ferredoxin] [RHEA:22060]
  Cofactors: [4Fe-4S] cluster, [2Fe-2S] cluster
  Function: Catalyzes the conversion of dethiobiotin (DTB) to biotin by the insertion of a sulfur atom into dethiobiotin via a radical-based mechanism.
  Evidence for the pathway: by sequence model
